D-alanine biosynthesis in Brucella suis (strain ATCC 23445 / NCTC 10510)

Class: Amino-acid biosynthesis

Sub-pathway: D-alanine from L-alanine
Step 1 of 1: Alanine racemase, gene alr (BSUIS_B0915), UniProt A9WVT5, EC 5.1.1.1
  L-alanine = D-alanine [RHEA:20249]
  Cofactors: pyridoxal 5'-phosphate
  Function: Catalyzes the interconversion of L-alanine and D-alanine. May also act on other amino acids.
  Evidence for the pathway: by sequence model
